Organism: Variovorax paradoxus S110
Source: RegPrecise 3
Regulator type: Transcription factor
Regulation mode: repressor (activator)
Size: 3 genes in 1 operons
Method: comparative genomics reconstruction; positions are relative to the first gene's start codon

Regulated operons:
- modB-modA-modC. Site: TGCGTTGTATCTTCATGAATACGACGAA at -14 (score 5.5). Genes: modB (Vapar_4070): Molybdenum transport system permease protein ModB (TC 3.A.1.8.1); modA (Vapar_4069): Molybdenum ABC transporter, periplasmic molybdenum-binding protein ModA (TC 3.A.1.8.1); modC (Vapar_4068): Molybdenum transport ATP-binding protein ModC (TC 3.A.1.8.1).

Regulon: ModE2 regulon
Biological process: Molybdopterin biosynthesis
Effector: Molybdate
Regulator family: ModE
Regulator locus tag: Vapar_4071
Regulog: ModE2 - Comamonadaceae
